(2R)-2-hydroperoxydodecanoate (cpd38886) in ModelSEED biochemistry

formula C12H23O4, charge -1; SMILES CCCCCCCCCC[C@@H](OO)C(=O)[O-]; InChIKey ZOTULBWGMSDACS-LLVKDONJSA-M

ChEBI 149611

Formed in:
- O2 + ddca => (2R)-2-hydroperoxydodecanoate (rxn55546)
Consumed in:
- H+ + (2R)-2-hydroperoxydodecanoate => H2O + CO2 + undecanal (rxn56536)